Pathway figure: Integrated view of Wnt pathway
Paper: Systems biology of interstitial lung diseases: integration of mRNA and microRNA expression changes. Ji-Hoon Cho, et al. BMC Med Genomics. 2011;4:8-8. PMC3035594, Figure 3
Possible Homo sapiens genes, matched automatically to the figure's text: WNT2, DVL2, CSNK1A1, MYC, JUN, PPP2R1B, NKD2, WNT11, RHOA

Caption: Integrated view of Wnt pathway. All (present) genes associated with the Wnt pathway are denoted with by circular nodes and their fold-change values are represented by node color where red and green indicate higher and lower expression in ILD patient samples compared to controls, respectively. Bold-faced gene symbols indicate DEGs. Triangular nodes represent DEmiRNAs which have reciprocal expression fold-change values relative to their presumptive mRNA targets or that are predicted to be regulated by differentially expressed transcription factors (FDR<0.1, see Additional file ). The transcription factors used in construction of this regulatory network are shown as squares and their fold-changes were expressed by node border colors. Gray and black lines indicate protein-protein interactions and signaling information from the KEGG database, respectively. Red, blue and green lines with arrows represent predicted transcriptional activation, transcriptional repression and miRNA-mediated repression, respectively. Open circles represent transcription factors that were not used in prediction of regulatory interactions.
